Target: HTATSF1
Organism: Homo sapiens
Identifier: O43719
Protein name: 17S U2 SnRNP complex component HTATSF1

Regulation collected from pathway and interaction resources:
ATM (Serine-protein kinase ATM) acts on HTATSF1 [SPIKE; PMID 17525332]
CDK9 (Cyclin-dependent kinase 9) acts on HTATSF1 [HPRD, PhosphoPoint; PMID 9649438]
Binding partners, no direction known: FEZ1 [HPRD, SPIKE; PMID 16169070]; GTF2F2 [HPRD, SPIKE; PMID 10454543, 16189514]; HTATSF1 [HINT, HPRD; PMID 10454543, 10913173, 11780068, 30567737]; SF3A2 [BioGRID, HINT, HPRD, SPIKE; PMID 9710584, 35271311, 17332742]; SF3B1 [HINT, IntAct; PMID 30567737, 32494006, 34822310, 35271311, 36797247, 38196034]; SNRPB [HINT, IntAct, SPIKE; PMID 17353931, 33961781, 35271311, 17145710]; SNRPB2 [HINT, HPRD; PMID 11780068, 33961781, 35271311]; SNRPN [HINT, IntAct, SPIKE; PMID 17353931, 33961781, 17145710]

Intercellular roles and location: intracellular